Fatty acid oxidation in Homo sapiens (part 8 of 8)
Subsystem of Swainston2016 - Reconstruction of human metabolic network (Recon 2.2) (BioModels MODEL1603150001), a genome-scale metabolic model of Homo sapiens. It holds 809 reactions and 87 genes.

717. RE3154 (RE3154R)
   proton + NADPH(4-) + 3-oxo-tetracosa-9,12,15,18-all-cis-tetraenoyl-CoA <-> NADP(3-) + 3(S)-hydroxy-tetracosa-12,15,18,21-all-cis-tetraenoyl-CoA  (endoplasmic reticulum)
   Evidence: PMID 10970790

718. RE3155 (RE3155R)
   3(S)-hydroxy-tetracosa-12,15,18,21-all-cis-tetraenoyl-CoA <-> water + 2-trans-9,12,15,18-all-cis-tetracosapentaenoyl-CoA  (endoplasmic reticulum)
   Evidence: PMID 10970790

719. RE3150 (RE3150R)
   proton + NADPH(4-) + 2-trans-9,12,15,18-all-cis-tetracosapentaenoyl-CoA <-> NADP(3-) + tetracosa-9,12,15,18-all-cis-tetraenoyl-CoA  (endoplasmic reticulum)
   Evidence: PMID 10970790

720. RE3112 (RE3112R)
   proton + NADPH(4-) + 3-keto-eicosa-8,11,14,17-all-cis-tetraenoyl-CoA <-> NADP(3-) + 3(S)-hydroxy-all-cis-8,11,14,17-eicosatetraenoyl-CoA  (endoplasmic reticulum)
   Evidence: PMID 10970790

721. RE3113 (RE3113R)
   3(S)-hydroxy-all-cis-8,11,14,17-eicosatetraenoyl-CoA <-> water + eicosa-2E,8Z,11Z,14Z,17Z-pentaenoyl-CoA  (endoplasmic reticulum)
   Evidence: PMID 10970790

722. RE3119 (RE3119R)
   proton + NADPH(4-) + 2-trans-7,10,13,16,19-all-cis-docosahexaenoyl-CoA <-> NADP(3-) + (7Z,10Z,13Z,16Z,19Z)-docosapentaenoyl-CoA(4-)  (endoplasmic reticulum)
   Evidence: PMID 10970790

723. RE3124 (RE3124R)
   proton + malonyl-CoA(5-) + (7Z,10Z,13Z,16Z,19Z)-docosapentaenoyl-CoA(4-) -> carbon dioxide + coenzyme A(4-) + 3-oxo-all-cis-6,9,12,15,18-tetracosapentaenoyl-CoA  (endoplasmic reticulum)
   Genes: ELOVL2 or ELOVL1 or ELOVL6 or ELOVL5
   Evidence: PMID 10970790

724. RE3125 (RE3125R)
   proton + NADPH(4-) + 3-oxo-all-cis-6,9,12,15,18-tetracosapentaenoyl-CoA <-> NADP(3-) + 3(S)-hydroxy-tetracosa-9,12,15,18,21-all-cis-pentaenoyl-CoA  (endoplasmic reticulum)
   Evidence: PMID 10970790

725. RE3126 (RE3126R)
   3(S)-hydroxy-tetracosa-9,12,15,18,21-all-cis-pentaenoyl-CoA <-> water + 2-trans-9,12,15,18,21-all-cis-tetracosahexaenoyl-CoA  (endoplasmic reticulum)
   Evidence: PMID 10970790

726. RE3123 (RE3123R)
   proton + NADPH(4-) + 2-trans-9,12,15,18,21-all-cis-tetracosahexaenoyl-CoA <-> NADP(3-) + tetracosa-9,12,15,18,21-all-cis-pentaenoyl-CoA  (endoplasmic reticulum)
   Evidence: PMID 10970790

727. RE3121 (RE3121R)
   proton + NADPH(4-) + 3-oxo-docosa-7,10,13,16,19-all-cis-pentaenoyl-CoA <-> NADP(3-) + 3(S)-hydroxy-docosa-7,10,13,16,19-all-cis-pentaenoyl-CoA  (endoplasmic reticulum)
   Evidence: PMID 10970790

728. RE3122 (RE3122R)
   3(S)-hydroxy-docosa-7,10,13,16,19-all-cis-pentaenoyl-CoA <-> water + 2-trans-7,10,13,16,19-all-cis-docosahexaenoyl-CoA  (endoplasmic reticulum)
   Evidence: PMID 10970790

729. RE3147 (RE3147R)
   proton + NADPH(4-) + docosahexaenoyl-CoA(4-) <-> NADP(3-) + Adrenoyl-CoA  (endoplasmic reticulum)
   Evidence: PMID 10970790

730. RE3148 (RE3148R)
   proton + malonyl-CoA(5-) + Adrenoyl-CoA -> carbon dioxide + coenzyme A(4-) + 3-oxo-all-cis-6,9,12,15,18-tetracosapentaenoyl-CoA  (endoplasmic reticulum)
   Genes: ELOVL2 or ELOVL1 or ELOVL6 or ELOVL5
   Evidence: PMID 10970790

731. carnitine O-acetyltransferase, endolasmic reticulum (CSNATer), EC 2.3.1.7
   acetyl-CoA(4-) + (R)-carnitine <-> coenzyme A(4-) + O-acetyl-L-carnitine  (endoplasmic reticulum)
   Genes: CRAT
   Evidence: PMID 11257506, 3759988

732. Palmitate:CoA ligase (AMP-forming) Fatty acid metabolism EC:6.2.1.3 (r0311)
   ATP(4-) + coenzyme A(4-) + palmitate -> AMP(2-) + diphosphate(3-) + palmitoyl-CoA(4-)  (endoplasmic reticulum)
   Genes: SLC27A2 or ACSL6 or ACSL5 or ACSBG2 or ACSL1 or ACSL3 or ACSL4
   Evidence: PMID 8584017

733. EC:6.2.1.3 (r1487)
   ATP(4-) + coenzyme A(4-) + palmitoleate <-> AMP(2-) + diphosphate(3-) + palmitoleoyl-CoA(4-)  (endoplasmic reticulum)
   Genes: SLC27A2 or ACSL6 or ACSL5 or ACSBG2 or ACSL1 or ACSL3 or ACSL4
   Evidence: PMID 8584017

734. Palmitoyl-CoA:L-carnitine O-palmitoyltransferase Fatty acid metabolism EC:2.3.1.21 (r0444)
   (R)-carnitine + palmitoleoyl-CoA(4-) <-> coenzyme A(4-) + O-palmitoleoylcarnitine  (endoplasmic reticulum)
   Evidence: PMID 1735445, 1988962, 2355017, 6361812, 7892212

735. Palmitoyl-CoA:L-carnitine O-palmitoyltransferase Fatty acid metabolism EC:2.3.1.21 (r0430)
   (R)-carnitine + malonyl-CoA(5-) + proton <-> coenzyme A(4-) + O-malonylcarnitine  (endoplasmic reticulum)
   Genes: CPT1A and CPT2
   Evidence: PMID 1735445, 1988962, 2355017, 6361812, 7892212

736. Palmitoyl-CoA:L-carnitine O-palmitoyltransferase Fatty acid metabolism EC:2.3.1.21 (r0434)
   coenzyme A(4-) + O-palmitoyl-L-carnitine -> (R)-carnitine + palmitoyl-CoA(4-)  (endoplasmic reticulum)
   Evidence: PMID 1735445, 1988962, 2355017, 6361812, 7892212

737. Palmitoyl-CoA:L-carnitine O-palmitoyltransferase Fatty acid metabolism EC:2.3.1.21 (r0438)
   (R)-carnitine + linoleoyl-CoA <-> coenzyme A(4-) + O-linoelaidylcarnitine  (endoplasmic reticulum)
   Evidence: PMID 1735445, 1988962, 2355017, 6361812, 7892212

738. Palmitoyl-CoA:L-carnitine O-palmitoyltransferase Fatty acid metabolism EC:2.3.1.21 (r0441)
   (R)-carnitine + arachidonoyl-CoA(4-) <-> coenzyme A(4-) + C20:4 carnitine  (endoplasmic reticulum)
   Evidence: PMID 1735445, 1988962, 2355017, 6361812, 7892212

739. EC:6.2.1.3 (r1251)
   ATP(4-) + coenzyme A(4-) + palmitoleate -> AMP(2-) + diphosphate(3-) + (E)-hexadec-2-enoyl-CoA(4-)  (endoplasmic reticulum)
   Genes: SLC27A2 or ACSL6 or ACSL5 or ACSBG2 or ACSL1 or ACSL3 or ACSL4
   Evidence: PMID 8584017

740. RE3114 (RE3114R), EC 6.2.1.3
   ATP(4-) + coenzyme A(4-) + alpha-linolenate <-> AMP(2-) + diphosphate(3-) + alpha-linolenoyl-CoA  (endoplasmic reticulum)
   Genes: SLC27A2 or ACSL6 or ACSL5 or ACSL1 or ACSL3 or ACSL4
   Evidence: PMID 10479480, 9784915
   Note: IT - fixed proton

741. RE3132 (RE3132R), EC 6.2.1.3
   ATP(4-) + coenzyme A(4-) + all-cis-5,8,11,14,17-icosapentaenoate <-> AMP(2-) + diphosphate(3-) + (5Z,8Z,11Z,14Z,17Z)-icosapentaenoyl-CoA(4-)  (endoplasmic reticulum)
   Genes: SLC27A2 or ACSL6 or ACSL5 or ACSL1 or ACSL3 or ACSL4
   Evidence: PMID 10479480, 9784915
   Note: IT - fixed proton

742. RE3146 (RE3146R), EC 6.2.1.3
   ATP(4-) + coenzyme A(4-) + (6Z,9Z,12Z,15Z,18Z,21Z)-tetracosahexaenoate <-> AMP(2-) + diphosphate(3-) + (6Z,9Z,12Z,15Z,18Z,21Z)-tetracosahexaenoyl-CoA(4-)  (endoplasmic reticulum)
   Genes: SLC27A2 or ACSL6 or ACSL5 or ACSL1 or ACSL3 or ACSL4
   Evidence: PMID 9784915
   Note: IT - fixed proton

743. RE3160 (RE3160R), EC 6.2.1.3
   ATP(4-) + coenzyme A(4-) + (6Z,9Z,12Z,15Z,18Z)-tetracosapentaenoate <-> AMP(2-) + diphosphate(3-) + (6Z,9Z,12Z,15Z,18Z)-tetracosapentaenoyl-CoA(4-)  (endoplasmic reticulum)
   Genes: SLC27A2 or ACSL6 or ACSL5 or ACSL1 or ACSL3 or ACSL4
   Evidence: PMID 10479480, 9784915
   Note: IT - fixed proton

744. RE3120 (RE3120R)
   proton + malonyl-CoA(5-) + (5Z,8Z,11Z,14Z,17Z)-icosapentaenoyl-CoA(4-) -> carbon dioxide + coenzyme A(4-) + 3-oxo-docosa-7,10,13,16,19-all-cis-pentaenoyl-CoA  (endoplasmic reticulum)
   Genes: ELOVL2 or ELOVL1 or ELOVL6 or ELOVL5
   Evidence: PMID 10970790

745. EC:6.2.1.3 (r1253)
   ATP(4-) + coenzyme A(4-) + stearate -> AMP(2-) + diphosphate(3-) + stearoyl-CoA(4-)  (endoplasmic reticulum)
   Genes: SLC27A2 or ACSL6 or ACSL5 or ACSBG2 or ACSL1 or ACSL3 or ACSL4
   Evidence: PMID 8584017

746. EC:6.2.1.3 (r1255)
   ATP(4-) + coenzyme A(4-) + oleate -> AMP(2-) + diphosphate(3-) + oleoyl-CoA(4-)  (endoplasmic reticulum)
   Genes: SLC27A2 or ACSL6 or ACSL5 or ACSBG2 or ACSL1 or ACSL3 or ACSL4
   Evidence: PMID 8584017

747. EC:6.2.1.3 (r1257)
   ATP(4-) + coenzyme A(4-) + linoleate -> AMP(2-) + diphosphate(3-) + linoleoyl-CoA  (endoplasmic reticulum)
   Genes: SLC27A2 or ACSL6 or ACSL5 or ACSBG2 or ACSL1 or ACSL3 or ACSL4
   Evidence: PMID 8584017

748. RE3161 (RE3161R)
   proton + malonyl-CoA(5-) + linoleoyl-CoA -> carbon dioxide + coenzyme A(4-) + 3-oxoeicosa-cis,cis-11,14-dienoyl-CoA  (endoplasmic reticulum)
   Genes: ELOVL2 or ELOVL1 or ELOVL6 or ELOVL5
   Evidence: PMID 10970790

749. RE3162 (RE3162R)
   proton + NADPH(4-) + 3-oxoeicosa-cis,cis-11,14-dienoyl-CoA <-> NADP(3-) + (3S)-hydroxy-eicosa-cis,cis-11,14-dienoyl-CoA  (endoplasmic reticulum)
   Evidence: PMID 10970790

750. RE3163 (RE3163R)
   (3S)-hydroxy-eicosa-cis,cis-11,14-dienoyl-CoA <-> water + trans,cis,cis-2,11,14-eicosatrienoyl-CoA  (endoplasmic reticulum)
   Evidence: PMID 10970790

751. RE3164 (RE3164R)
   proton + NADPH(4-) + trans,cis,cis-2,11,14-eicosatrienoyl-CoA <-> NADP(3-) + cis,cis-11,14-eicosadienoyl-CoA  (endoplasmic reticulum)
   Evidence: PMID 10970790

752. RE3152 (RE3152R)
   proton + NADPH(4-) + 3-oxo-docosa-7,10,13,16-all-cis-tetraenoyl-CoA <-> NADP(3-) + 3(S)-hydroxy-docosa-7,10,13,16-all-cis-tetraenoyl-CoA  (endoplasmic reticulum)
   Evidence: PMID 10970790

753. RE3153 (RE3153R)
   3(S)-hydroxy-docosa-7,10,13,16-all-cis-tetraenoyl-CoA <-> water + 2E,7Z,10Z,13Z,16Z-docosapentaenoyl-CoA  (endoplasmic reticulum)
   Evidence: PMID 10970790

754. RE3173 (RE3173R)
   proton + NADPH(4-) + trans,cis,cis,cis,cis-2,12,15,18,21-tetracosapentaenoyl-CoA <-> NADP(3-) + all-cis-12,15,18,21-tetracosatetraenoyl-CoA  (endoplasmic reticulum)
   Evidence: PMID 10970790

755. EC:6.2.1.3 (r1259)
   ATP(4-) + coenzyme A(4-) + alpha-linolenate -> AMP(2-) + diphosphate(3-) + gamma-linolenoyl-CoA(4-)  (endoplasmic reticulum)
   Genes: SLC27A2 or ACSL6 or ACSL5 or ACSBG2 or ACSL1 or ACSL3 or ACSL4
   Evidence: PMID 8584017

756. RE3103 (RE3103R)
   proton + malonyl-CoA(5-) + gamma-linolenoyl-CoA(4-) -> carbon dioxide + coenzyme A(4-) + 3-oxo-dihomo-gama-linolenoyl-CoA  (endoplasmic reticulum)
   Genes: ELOVL2 or ELOVL1 or ELOVL6 or ELOVL5
   Evidence: PMID 10970790

757. EC:6.2.1.3 (r1260)
   ATP(4-) + coenzyme A(4-) + gamma-linolenate -> AMP(2-) + diphosphate(3-) + gamma-linolenoyl-CoA(4-)  (endoplasmic reticulum)
   Genes: SLC27A2 or ACSL6 or ACSL5 or ACSBG2 or ACSL1 or ACSL3 or ACSL4
   Evidence: PMID 8584017

758. EC:6.2.1.3 (r1262)
   arachidonate + ATP(4-) + coenzyme A(4-) -> AMP(2-) + diphosphate(3-) + arachidonoyl-CoA(4-)  (endoplasmic reticulum)
   Genes: SLC27A2 or ACSL6 or ACSL5 or ACSBG2 or ACSL1 or ACSL3 or ACSL4
   Evidence: PMID 8584017

759. RE3151 (RE3151R)
   proton + malonyl-CoA(5-) + arachidonoyl-CoA(4-) -> carbon dioxide + coenzyme A(4-) + 3-oxo-docosa-7,10,13,16-all-cis-tetraenoyl-CoA  (endoplasmic reticulum)
   Genes: ELOVL2 or ELOVL1 or ELOVL6 or ELOVL5
   Evidence: PMID 10970790

760. fatty acid activation(C16DC)er (FAOXC16DCr)
   ATP(4-) + coenzyme A(4-) + hexadecanedioic acid -> AMP(2-) + diphosphate(3-) + hexadecanedioylcoa + 2 proton  (endoplasmic reticulum)
   Genes: ACSL5
   Evidence: PMID 15060085
   Note: the enzyme is not yet charecterized at the molecular level.this evidence taken from mouse experiment.

761. transport of hexadecanedioyl coa (HEXDICOAACBP)
   hexadecanedioylcoa [endoplasmic reticulum] <-> hexadecanedioylcoa [cytoplasm]
   Genes: DBI
   Evidence: PMID 11859412, 16908521, 20511713, 8001684
   Note: required for the production of C16DC. acyl coA binding protein is localized in cytosol, nucelus, golgi, E.R., mitochondrial inter memebrane space. In mitochondria its released when the integrity of the organelle is compromised. It has wide role in lipid metabolism, also acts as a coA transporter between different cellular compartments. can transport accumulated acyl coAs from cutosol into mitochondria for beta oxidation or into cytosol for either transport into other compartemnts or for elliciting signalling cascades.

762. transport of hexadecanedioyl coa (HEXDICOAACBPx)
   hexadecanedioylcoa [endoplasmic reticulum] -> hexadecanedioylcoa [peroxisome]
   Genes: DBI
   Evidence: PMID 11859412, 16908521, 20511713, 8001684
   Note: required for the production of short chain DC in peroxisomes. Alternatively C16 DC can also be produced from C18DC and other higher DC. Peroxisomes does not contain ACBP, so this reaction is irrerversible

763. RE3176 (RE3176R)
   3(S)-hydroxy-tetracosa-12,15,18,21-all-cis-tetraenoyl-CoA <-> water + trans,cis,cis,cis,cis-2,12,15,18,21-tetracosapentaenoyl-CoA  (endoplasmic reticulum)
   Evidence: PMID 10970790

764. RE3110 (RE3110R)
   proton + malonyl-CoA(5-) + (6Z,9Z,12Z,15Z)-octadecatetraenoyl-CoA(4-) -> carbon dioxide + coenzyme A(4-) + 3-keto-eicosa-8,11,14,17-all-cis-tetraenoyl-CoA  (endoplasmic reticulum)
   Genes: ELOVL2 or ELOVL1 or ELOVL6 or ELOVL5
   Evidence: PMID 10970790

765. RE3145 (RE3145X), EC 1.3.3.6
   dioxygen + (6Z,9Z,12Z,15Z,18Z,21Z)-tetracosahexaenoyl-CoA(4-) -> hydrogen peroxide + trans-2-all-cis-6,9,12,15,18,21-tetracosaheptaenoyl-CoA  (peroxisome)
   Genes: ACOX1 or ACOX2 or ACOX3
   Evidence: PMID 11734209

766. RE3140 (RE3140X), EC 4.2.1.17
   water + trans-2-all-cis-6,9,12,15,18,21-tetracosaheptaenoyl-CoA <-> (3S)-hydroxy-tetracosa-6,9,12,15,18,21-all-cis-hexaenoyl-CoA  (peroxisome)
   Genes: EHHADH
   Evidence: PMID 11734209

767. RE3157 (RE3157X), EC 1.3.3.6
   dioxygen + (6Z,9Z,12Z,15Z,18Z)-tetracosapentaenoyl-CoA(4-) -> hydrogen peroxide + trans-2-all-cis-6,9,12,15,18-tetracosahexaenoyl-CoA  (peroxisome)
   Genes: ACOX1 or ACOX2 or ACOX3
   Evidence: PMID 11734209

768. RE3159 (RE3159X), EC 4.2.1.17
   water + trans-2-all-cis-6,9,12,15,18-tetracosahexaenoyl-CoA <-> 3(S)-hydroxy-tetracosa-6,9,12,15,18-all-cis-pentaenoyl-CoA  (peroxisome)
   Genes: EHHADH
   Evidence: PMID 11734209

769. RE3247 (RE3247M), EC 1.3.3.6
   dioxygen + 3alpha,7alpha,12alpha-trihydroxy-5beta-cholestan-26-oyl-CoA -> hydrogen peroxide + 3alpha,7alpha,12alpha-trihydroxy-5beta-cholest-24-en-26-oyl-CoA + 4 proton  (mitochondrion)
   Genes: ACOX1
   Evidence: PMID 10709654

770. RE3248 (RE3248M), EC 4.2.1.17
   water + 3alpha,7alpha,12alpha-trihydroxy-5beta-cholest-24-en-26-oyl-CoA <-> 24(R),25(R)-varanoyl-CoA  (mitochondrion)
   Genes: ECHS1 or EHHADH or HADHA or HADHB
   Evidence: PMID 10709654

771. RE3247 (RE3247X), EC 1.3.3.6
   dioxygen + 3alpha,7alpha,12alpha-trihydroxy-5beta-cholestan-26-oyl-CoA -> hydrogen peroxide + 3alpha,7alpha,12alpha-trihydroxy-5beta-cholest-24-en-26-oyl-CoA + 4 proton  (peroxisome)
   Genes: ACOX1 or ACOX2 or ACOX3
   Evidence: PMID 10709654

772. RE3248 (RE3248X), EC 4.2.1.17
   water + 3alpha,7alpha,12alpha-trihydroxy-5beta-cholest-24-en-26-oyl-CoA <-> 24(R),25(R)-varanoyl-CoA  (peroxisome)
   Genes: EHHADH
   Evidence: PMID 10709654

773. RE3624 (RE3624X), EC 1.3.3.6
   dioxygen + cis-6-dodecenoyl-CoA + 4 proton -> hydrogen peroxide + (2-trans,6-cis)-dodeca-2,6-dienoyl-CoA  (peroxisome)
   Genes: ACOX1 or ACOX2 or ACOX3
   Evidence: PMID 11356164, 7775433

774. fatty acid omega oxidation(C16-->w-OHC16)er (FAOXC16OHC16r)
   dioxygen + NADPH(4-) + palmitate + proton -> water + NADP(3-) + 16-hydroxypalmitate  (endoplasmic reticulum)
   Genes: CYP4F2 and CYP4F3
   Evidence: PMID 9827430, 15060085, 4703570

775. transport of w-hydroxypalmitic acid by diffusion (OMHPALTD)
   16-hydroxypalmitate [endoplasmic reticulum] <-> 16-hydroxypalmitate [cytoplasm]
   Evidence: PMID 10331655, 11478366
   Note: free fatty acids transported by simple diffusion, fatty acid transport proteins may be involved. Depends on the physiological concentration of these fatty acids.

776. fatty acid omega oxidation(w-OHC16-->C16DC)c (FAOXOHC16C16DCc)
   water + 2 NAD(1-) + 16-hydroxypalmitate -> proton + 2 NADH(2-) + hexadecanedioic acid  (cytoplasm)
   Genes: ADH5 and ALDH3A2
   Evidence: PMID 15060085
   Note: undergoes series of beta oxidation cycles to generate C8DC,C6DC,C4DC and acetate. The extra one proton was obtained in the product, from the aldehyde form of the omega-hydroxy palmitic acid (i.e. An intermediate not shown in this reaction). This was done in-order to balance the reaction and also to obtain the dicarboxylic form of the palmitic acid.

777. transport of hexadecanedioc acid by diffusion (HEXDIACTD)
   hexadecanedioic acid [cytoplasm] <-> hexadecanedioic acid [endoplasmic reticulum]
   Evidence: PMID 10331655, 11478366
   Note: free fatty acids transported by simple diffusion, fatty acid transport proteins may be involved. Depends on the physiological concentration of these fatty acids.

778. fatty acid beta oxidation(C5-->C5OH)m (FAOXC5C5OHm)
   water + 3-methylbut-2-enoyl-CoA(4-) + 4 proton -> 3-hydroxyisovaleryl-CoA  (mitochondrion)
   Note: alpha keto acid decarboxylase catalyzes leucine degradation, due to the absence of the next enzyme i.e acyl coA dehydrogenase isovaleryl coA accumulates and combines with free carnitine forming C5OH fattyl acyl carnitine.HMDB00754

779. transport of 3-hydroxyisovalerylcoa from mitochondria into the cytosol (HIVCACBP)
   3-hydroxyisovaleryl-CoA [mitochondrion] <-> 3-hydroxyisovaleryl-CoA [cytoplasm]
   Genes: DBI
   Evidence: PMID 11859412, 16908521, 20511713, 8001684
   Note: acyl coA binding protein is localized in cytosol, nucelus, golgi, E.R., mitochondrial inter memebrane space. In mitochondria its released when the integrity of the organelle is compromised. It has wide role in lipid metabolism, also acts as a coA transporter between different cellular compartments. can transport accumulated acyl coAs from cutosol into mitochondria for beta oxidation or into cytosol for either transport into other compartemnts or for elliciting signalling cascades.

780. transport of 2-methylcrotonoyl-CoA into cytosol (2MB2COAc)
   2-methylcrotonoyl-CoA(4-) [mitochondrion] <-> 2-methylcrotonoyl-CoA(4-) [cytoplasm]
   Genes: DBI
   Evidence: PMID 11859412, 16908521, 20511713, 8001684
   Note: acyl coA binding protein is localized in cytosol, nucelus, golgi, E.R., mitochondrial inter memebrane space. In mitochondria its released when the integrity of the organelle is compromised. It has wide role in lipid metabolism, also acts as a coA transporter between different cellular compartments. can transport accumulated acyl coAs from cutosol into mitochondria for beta oxidation or into cytosol for either transport into other compartemnts or for elliciting signalling cascades.

781. transport of (R)-3-hydroxybutanoyl-CoA into cytosol (3HBCOARc)
   (R)-3-hydroxybutanoyl-CoA(4-) [mitochondrion] <-> (R)-3-hydroxybutanoyl-CoA(4-) [cytoplasm]
   Genes: DBI
   Evidence: PMID 11859412, 16908521, 20511713, 8001684
   Note: acyl coA binding protein is localized in cytosol, nucelus, golgi, E.R., mitochondrial inter memebrane space. In mitochondria its released when the integrity of the organelle is compromised. It has wide role in lipid metabolism, also acts as a coA transporter between different cellular compartments. can transport accumulated acyl coAs from cutosol into mitochondria for beta oxidation or into cytosol for either transport into other compartemnts or for elliciting signalling cascades.

782. transport of Decanoate (n-C10:0) into the cell by diffusion (DCATDc)
   decanoate [extracellular space] <-> decanoate [cytoplasm]
   Genes: SLC27A2
   Note: simple diffusion of fatty acids freely across membranes

783. transport of Decanoate (n-C10:0) into the E.R. by diffusion (DCATDr)
   decanoate [cytoplasm] <-> decanoate [endoplasmic reticulum]
   Note: simple diffusion of fatty acids freely across membranes

784. fatty acid omega oxidation(MC10-->w-OHMC10)er (FAOXMC10OHMC10r)
   dioxygen + proton + NADPH(4-) + decanoate -> water + NADP(3-) + w-hydroxydecanoicacid  (endoplasmic reticulum)
   Genes: CYP4F2 and CYP4F3

785. transport of w-hydroxydecanoic acid by diffusion (OMHDEACIDTD)
   w-hydroxydecanoicacid [endoplasmic reticulum] <-> w-hydroxydecanoicacid [cytoplasm]
   Evidence: PMID 10331655, 11478366
   Note: free fatty acids transported by simple diffusion, fatty acid transport proteins may be involved. Depends on the physiological concentration of these fatty acids.

786. fatty acid omega oxidation(w-OHMC10-->DC10)c (FAOXOHMC10DC10c)
   water + 2 NAD(1-) + w-hydroxydecanoicacid -> 3 proton + 2 NADH(2-) + sebacic acid  (cytoplasm)
   Genes: ADH5 and ALDH3A2
   Note: The extra one proton was obtained in the product, from the aldehyde form of the omega-hydroxy decanoic acid (i.e. An intermediate not shown in this reaction). This was done in-order to balance the reaction and also to obtain the dicarboxylic form of the decanoic acid.

787. uptake of docosanoic acid by cells by diffusion (DOCOSACTDe)
   behenate [extracellular space] <-> behenate [cytoplasm]
   Evidence: PMID 10331655, 11478366
   Note: free fatty acids transported by simple diffusion, fatty acid transport proteins may be involved. Depends on the physiological concentration of these fatty acids.

788. transport of docosanoic acid by diffusion (DOCOSACTDr)
   behenate [cytoplasm] <-> behenate [endoplasmic reticulum]
   Evidence: PMID 10331655, 11478365
   Note: free fatty acids transported by simple diffusion, fatty acid transport proteins may be involved. Depends on the physiological concentration of these fatty acids.

789. fatty acid omega oxidation by hydroxylases(C22-->C22DC)er (FAOXC22C22DCHYr)
   3 dioxygen + 2 proton + 3 NADPH(4-) + behenate -> 4 water + 3 NADP(3-) + docosanedioicacid  (endoplasmic reticulum)
   Genes: CYP4F2 and CYP4F3
   Evidence: PMID 15716582, 19783438
   Note: for the production of dicarboxylic acids.PMID: 15716582,PMID: 19783438. one proton was added to the product for elemental and charge balancing.

790. transport of docosanedioic acid by diffusion (DOCOSADIACTD)
   docosanedioicacid [endoplasmic reticulum] <-> docosanedioicacid [cytoplasm]
   Evidence: PMID 10331655, 11478366
   Note: free fatty acids transported by simple diffusion, fatty acid transport proteins may be involved. Depends on the physiological concentration of these fatty acids.

791. excretion of docosanedioic acid (DOCOSDIACTD)
   docosanedioicacid [cytoplasm] <-> docosanedioicacid [extracellular space]
   Evidence: PMID 15716582
   Note: high levels may be excreted in urine in case of peroxisomal biogenesis disorders

792. fatty acid omega oxidation(C22-->w-OHC22)er (FAOXC22OHC22r)
   dioxygen + NADPH(4-) + behenate + proton -> water + NADP(3-) + 22-hydroxydocosanoate  (endoplasmic reticulum)
   Genes: CYP4F2 and CYP4F3
   Evidence: PMID 15716582, 19783438
   Note: omega oxidation of docosanoic acid in rat liver microsomes,showing two possible pathways

793. transport of w-hydroxydocosanoic acid by diffusion (OMHDOCOSACTD)
   22-hydroxydocosanoate [endoplasmic reticulum] <-> 22-hydroxydocosanoate [cytoplasm]
   Evidence: PMID 10331655, 11478366
   Note: free fatty acids transported by simple diffusion, fatty acid transport proteins may be involved. Depends on the physiological concentration of these fatty acids.

794. fatty acid omega oxidation(w-OHC22-->C22DC)c (FAOXOHC22C22DCc)
   water + 2 NAD(1-) + 22-hydroxydocosanoate -> 3 proton + 2 NADH(2-) + docosanedioicacid  (cytoplasm)
   Genes: ADH5 and ALDH3A2
   Evidence: PMID 15716582
   Note: one proton was added to the product for elemental and charge balancing.

795. transport of glutaryl-CoA(5-) from mitochondria into cytosol (GLUTCOAACBP)
   glutaryl-CoA(5-) [mitochondrion] <-> glutaryl-CoA(5-) [cytoplasm]
   Genes: DBI
   Evidence: PMID 11859412, 16908521, 20511713, 8001684
   Note: acyl coA binding protein is localized in cytosol, nucelus, golgi, E.R., mitochondrial inter memebrane space. In mitochondria its released when the integrity of the organelle is compromised. It has wide role in lipid metabolism, also acts as a coA transporter between different cellular compartments. can transport accumulated acyl coAs from cutosol into mitochondria for beta oxidation or into cytosol for either transport into other compartemnts or for elliciting signalling cascades.

796. transport of Isovaleryl-CoA from mitochondria into cytosol (IVCOAACBP)
   isovaleryl-CoA(4-) [mitochondrion] -> isovaleryl-CoA(4-) [cytoplasm]
   Genes: DBI
   Evidence: PMID 11859412, 16908521, 20511713, 8001684
   Note: acyl coA binding protein is localized in cytosol, nucelus, golgi, E.R., mitochondrial inter memebrane space. In mitochondria its released when the integrity of the organelle is compromised. It has wide role in lipid metabolism, also acts as a coA transporter between different cellular compartments. can transport accumulated acyl coAs from cutosol into mitochondria for beta oxidation or into cytosol for either transport into other compartemnts or for elliciting signalling cascades.

797. acetyl-CoA carboxylase (ACCOAC), EC 6.4.1.2
   ATP(4-) + hydrogencarbonate + acetyl-CoA(4-) -> ADP(3-) + proton + hydrogenphosphate + malonyl-CoA(5-)  (cytoplasm)
   Genes: ACACA or ACACA or ACACA and ACACB or ACACA and ACACB or ACACA or ACACB and ACACA or ACACA and ACACB or ACACA or ACACA and ACACB or ACACA

798. Malonyl-CoA Decarboxylase cytoplasmic (MCD), EC 4.1.1.9
   proton + malonyl-CoA(5-) -> carbon dioxide + acetyl-CoA(4-)  (cytoplasm)
   Genes: MLYCD

799. C161 transport into the mitochondria (C161CRNt)
   O-palmitoleoylcarnitine [cytoplasm] -> O-palmitoleoylcarnitine [mitochondrion]
   Genes: SLC25A20

800. 2,6 dimethylheptanoyl crn transport (DMHPTCRNt)
   2,6 dimethylheptanoyl carnitine [cytoplasm] <-> 2,6 dimethylheptanoyl carnitine [mitochondrion]
   Note: dmhptcoa is 'special' because its biochemical fat isn't known NJ

801. 4,8 dimethylnonanoyl carnitine transport (mitochondria) (DMNONCRNt)
   O-(4,8-dimethylnonanoyl)carnitine [cytoplasm] <-> O-(4,8-dimethylnonanoyl)carnitine [mitochondrion]
   Evidence: PMID 9299016, 9819701

802. transport into the cytosol from peroxisome (carnitine) (PCRNtc)
   O-propanoylcarnitine [peroxisome] -> O-propanoylcarnitine [cytoplasm]
   Evidence: PMID 7654220

803. transport into the mitochondria (carnitine) (TETPENT6CRNt)
   tetracosapentaenoyl carnitine [cytoplasm] -> tetracosapentaenoyl carnitine [mitochondrion]
   Genes: SLC25A20

Boundary reactions, cytoplasm, both ways: trans-oct-2-enoyl-CoA; trans-dodec-2-enoyl-CoA(4-); (2-trans,4-cis)-deca-2,4-dienoyl-CoA; oleoyl-CoA(4-); trans-tetradec-2-enoyl-CoA(4-).

Boundary reactions, extracellular space, both ways: decanoate.